1-ACYL-2-OLEOYL-SN-GLYCERO-3-PHOSPHOCHOL (cpd21764) in ModelSEED biochemistry

formula C27H51NO8PR, charge 0; SMILES *C(=O)OC[C@H](COP(=O)([O-])OCC[N+](C)(C)C)OC(=O)CCCCCCC/C=C\CCCCCCCC

Synonyms: 1-acyl-2-(9Z)-octadecenoyl-sn-glycero-3-phosphocholine; a 1-acyl-2-oleoyl-sn-glycero-3-phosphocholine

MetaCyc 1-ACYL-2-OLEOYL-SN-GLYCERO-3-PHOSPHOCHOL; ChEBI 58293

Formed in:
- CDPcholine + 1-acyl-2-oleoyl-glyceride <=> CMP + H+ + 1-ACYL-2-OLEOYL-SN-GLYCERO-3-PHOSPHOCHOL (rxn47511)
- Oleoyl-CoA + a 1-acyl-sn-glycero-3-phosphocholine <=> CoA + 1-ACYL-2-OLEOYL-SN-GLYCERO-3-PHOSPHOCHOL (rxn50179)
Consumed in:
- NADH + O2 + H+ + 1-ACYL-2-OLEOYL-SN-GLYCERO-3-PHOSPHOCHOL <=> H2O + NAD + 1-ACYL-2-S-12-HYDROXYOLEOYL-SN-GLYCE (rxn20575, EC 1.14.13.26)
- NAD + 1-ACYL-2-OLEOYL-SN-GLYCERO-3-PHOSPHOCHOL <=> NADH + H+ + 1-ACYL-2-LINOLEOYL-SN-GLYCERO-3-PHOSPHOC (rxn20576, EC 1.3.1.35)
- O2 + 2 H+ + 1-ACYL-2-OLEOYL-SN-GLYCERO-3-PHOSPHOCHOL + 2 FERROCYTOCHROME-B5 <=> H2O + 1-ACYL-2-S-12-HYDROXYOLEOYL-SN-GLYCE + 2 FERRICYTOCHROME-B5 (rxn44138)
- O2 + 2 H+ + 1-ACYL-2-OLEOYL-SN-GLYCERO-3-PHOSPHOCHOL + 2 FERROCYTOCHROME-B5 <=> 2 H2O + 1-ACYL-2-LINOLEOYL-SN-GLYCERO-3-PHOSPHOC + 2 FERRICYTOCHROME-B5 (rxn44149)
- O2 + 2 H+ + 1-ACYL-2-OLEOYL-SN-GLYCERO-3-PHOSPHOCHOL + 2 Fe(II)-[cytochrome b5] <=> H2O + 1-ACYL-2-S-12-HYDROXYOLEOYL-SN-GLYCE + 2 Fe(III)-[cytochrome b5] (rxn52265)
- O2 + 2 H+ + 1-ACYL-2-OLEOYL-SN-GLYCERO-3-PHOSPHOCHOL + 2 Fe(II)-[cytochrome b5] <=> 2 H2O + 1-Acyl-2-linoleoyl-sn-glycero-3-phosphocholine + 2 Fe(III)-[cytochrome b5] (rxn56090)